sanshool
Rattus norvegicus, Comparative Toxicogenomics Database, MeSH C100574

Sanshool analog results in increased secretion of protein:
- Adm (PMID 21808981)
